Methoxychlor
Danio rerio, Comparative Toxicogenomics Database, MeSH D008731

Methoxychlor results in increased expression of mRNA:
- acte1, bag3, btg2, desma, egr1, fabp6, flnca, hspb8, ier2a, igfbp1a, myoz3a, npas4a, tat, tcap, tnnt2c, tppp3, vgf, xirp1 (PMID 34748799)
- hspb11 (PMID 27029555)
- vtg1 (PMID 22351617)

Methoxychlor results in decreased expression of mRNA:
- alas2, hbae1.1, hbae1.3, hbae3 (PMID 34748799)

Methoxychlor results in increased activity of protein:
- acox1 (PMID 16002344)

Interactions in context:
- Methoxychlor inhibits the reaction [[6-fluorotestosterone co-treated with Norgestrel] binds to and results in increased activity of AR protein] (PMID 33049310)
- Methoxychlor binds to and results in decreased activity of ESR1 protein (PMID 33049310)
- Methoxychlor binds to and results in increased activity of ESR2B protein (PMID 33049310)

Effects on cell and tissue processes:
- Methoxychlor results in increased cell death, in Embryo, Nonmammalian (PMID 31442592)
- Methoxychlor results in increased cell death, in Liver, Cell Line (PMID 31442592)
- Methoxychlor results in decreased muscle structure development, in Embryonic Structures (PMID 27029555)
